Selenocysteinyl-tRNA(Sec) biosynthesis in Acidiphilium cryptum (strain JF-5)

Class: Aminoacyl-tRNA biosynthesis

Sub-pathway: L-seryl-tRNA(Sec) from L-serine and tRNA(Sec)
Step 1 of 1: Serine--tRNA ligase, gene serS (Acry_0957), UniProt A5FX43, EC 6.1.1.11
  tRNA(Ser) + L-serine + ATP = L-seryl-tRNA(Ser) + AMP + diphosphate + H(+) [RHEA:12292]
  tRNA(Sec) + L-serine + ATP = L-seryl-tRNA(Sec) + AMP + diphosphate + H(+) [RHEA:42580]
  Location: Cytoplasm
  Function: Catalyzes the attachment of serine to tRNA(Ser). Is also able to aminoacylate tRNA(Sec) with serine, to form the misacylated tRNA L-seryl-tRNA(Sec), which will be further converted into selenocysteinyl-tRNA(Sec).
  Evidence for the pathway: by sequence model
